Curated chemical-gene interactions, Comparative Toxicogenomics Database
Organism: organism not stated

Effects on cell and tissue processes:
- the compound inhibits the reaction [Hydrogen Peroxide results in increased cell death], in Astrocytes, Cells, Cultured (PMID 17659841)
- the compound inhibits the reaction [Hydrogen Peroxide results in increased cellular response to reactive oxygen species], in Astrocytes, Cells, Cultured (PMID 17659841)

Compound: ginsenoside Rb2 (MeSH C048026)
